Reaction: Seryl-Cysteinyl-Arginine [side 1] = Seryl-Cysteinyl-Arginine [side 2]
Mass and charge balanced. Transport between compartments.
Compounds:
- Seryl-Cysteinyl-Arginine (MNXM744879; biggM:sercysarg), C12H25N6O5S, charge 1, SMILES NC(=[NH2+])NCCC[C@@H](NC(=O)[C@H](CS)NC(=O)[C@H](N)CO)C(=O)O

The same reaction in each source database:
- BiGG: Seryl-Cysteinyl-Arginine [model boundary] = Seryl-Cysteinyl-Arginine [extracellular]

Names: Exchange of SerCysArg

Source identifiers: BiGG EX_sercysarg_e
MetaNetX MNXR157094
